Summary and functional network target analysis of ginsenoside Rb1, which exerts significantly anti-obesity, anti-hyperglycemic, and anti-diabetic effects on diabetes via multiple links across regulatory mechanisms and multi-target effects
Ginsenoside Rb1 as an Anti-Diabetic Agent and Its Underlying Mechanism Analysis. Ping Zhou, et al. Cells. 2019 Mar;8(3):204. PMC6468558, F2

Summary and functional network target analysis of ginsenoside Rb1, which exerts significantly anti-obesity, anti-hyperglycemic, and anti-diabetic effects on diabetes via multiple links across regulatory mechanisms and multi-target effects. HOCl, hypochlorous acid; (IR), insulin signaling pathway; ·OH, hydroxyl radical; ROS, reactive oxygen species; (↓), downregulation or inhibition; (↑), upregulation or activation; (?), uncertainty or undetermined.

Candidate Homo sapiens genes, from OCR of the figure and alias matching: EBP, IL16, RB1
